Pathway figure: Apigetrin Abrogates Lipopolysaccharide-Induced Inflammation in L6 Skeletal Muscle Cells through NFKB/MAPK Signaling Pathways
Paper: Apigetrin Abrogates Lipopolysaccharide-Induced Inflammation in L6 Skeletal Muscle Cells through NF-κB/MAPK Signaling Pathways. Sang-Eun Ha, et al. Curr Issues Mol Biol. 2022 Jun;44(6):2635-2645. PMC9221909, F7
Possible Homo sapiens genes, matched automatically to the figure's text: AIMP2

Caption: The proinflammatory pathway of apigetrin in L6 cells.
